Regulated operon: ywkF
Species: Bacillus subtilis 168
Database: DBTBS 4.1

Genes
Genes Synonyms Direction Genome position Function COG ID
ywkF
- 3795870..3796157

 

Operon evidence: Genome analysis; downstream gene is on the opposite strand
Reference: Presecan E, et al. (1997), Genbank Z49782

Promoters

No Data

Terminator

Terminator sequence Absolute position Position from stop codon Free energy [kcal/mol] Downstream of
AAAAAGGAAGCCTCTTAGGCTTCCTTTTTTTGCAGTAAA
     >>>>>>>>   <<<<<<<<
3795844..3795862
8..26
-14.4
ywkF
